# Smad3-Smad4 complex

Organism: Mus musculus
Source: CORUM
Cell line: COS cells
Purification: electrophoretic mobility supershift assay
Reference: PMID 9670020

Subunits (2):
- Smad3 (SMAD family member 3): Mothers against decapentaplegic homolog 3
- Smad4 (SMAD family member 4): Mothers against decapentaplegic homolog 4

Functions: positive regulation of transcription, DNA-templated; DNA binding; transforming growth factor beta receptor signaling pathway; nucleus
